Ncaph2 (MGI:MGI:1289164)
GO-CAM causal activity model. Organism: Mus musculus.

Annotated activities:
- Ncaph2 acts causally upstream of or within T cell differentiation in thymus (occurs in thyroid gland; results in acquisition of features of T cell) [mutant phenotype: PMID 17640884]
Other statements:
- Ncaph2 (located in condensed chromosome (part of primary oocyte)) [direct assay: PMID 21795393]
- Ncaph2 (part of condensin complex (part of oocyte)) [direct assay: PMID 21795393]